A biochemical reaction

[Equation]
Cephalosporin C + H2O + Oxygen <=> (7R)-7-(5-Carboxy-5-oxopentanoyl)aminocephalosporinate + Ammonia + Hydrogen peroxide

[Compounds]
* H2O (C00001, H2O)
* Oxygen (C00007, O2)
* Ammonia (C00014, NH3)
* Hydrogen peroxide (C00027, H2O2)
* Cephalosporin C (C00916, C16H21N3O8S)
* (7R)-7-(5-Carboxy-5-oxopentanoyl)aminocephalosporinate (C04712, C16H18N2O9S)

[Substrate-product pairs]
* Cephalosporin C / (7R)-7-(5-Carboxy-5-oxopentanoyl)aminocephalosporinate (RC00006)
* Oxygen / Hydrogen peroxide (RC02755)

[Pathways]
* Penicillin and cephalosporin biosynthesis (map00311)
* Biosynthesis of secondary metabolites (map01110)

This reaction is cephalosporin C:oxygen oxidoreductase (deaminating).
KEGG reaction R07400

[Enzymes]
* D-amino-acid oxidase (EC 1.4.3.3)

[Orthologs]
* D-amino-acid oxidase (DAO, aao, K00273): human DAO
